Receptor: GRM2
Organism: Homo sapiens
Protein name: Metabotropic glutamate receptor 2

Ligands in cell-cell communication lists:
- L-Glutamic acid: listed by MEBOCOST, MetaLinksDB; metabolite receptor; metabolite activation; metabolite binding; score 981; PMID 30695556, 25411160, 29113156
- AGT (Angiotensinogen): listed by NicheNet v1; predicted
- APLN (Apelin): listed by NicheNet v1; predicted
- C5 (Complement C5): listed by NicheNet v1; predicted
- CCL19 (C-C motif chemokine 19): listed by NicheNet v1; predicted
- CCL20 (C-C motif chemokine 20): listed by NicheNet v1; predicted
- CCL21 (C-C motif chemokine 21): listed by NicheNet v1; predicted
- CCL25 (C-C motif chemokine 25): listed by NicheNet v1; predicted
- CCL27 (C-C motif chemokine 27): listed by NicheNet v1; predicted
- CCL28 (C-C motif chemokine 28): listed by NicheNet v1; predicted
- CCL5 (C-C motif chemokine 5): listed by NicheNet v1; predicted
- CORT (Cortistatin): listed by NicheNet v1; predicted
- CXCL10 (C-X-C motif chemokine 10): listed by NicheNet v1; predicted
- CXCL11 (C-X-C motif chemokine 11): listed by NicheNet v1; predicted
- CXCL12 (Stromal cell-derived factor 1): listed by NicheNet v1; predicted
- CXCL13 (C-X-C motif chemokine 13): listed by NicheNet v1; predicted
- CXCL16 (C-X-C motif chemokine 16): listed by NicheNet v1; predicted
- CXCL2 (C-X-C motif chemokine 2): listed by NicheNet v1; predicted
- CXCL3 (C-X-C motif chemokine 3): listed by NicheNet v1; predicted
- CXCL5 (C-X-C motif chemokine 5): listed by NicheNet v1; predicted
- CXCL6 (C-X-C motif chemokine 6): listed by NicheNet v1; predicted
- CXCL9 (C-X-C motif chemokine 9): listed by NicheNet v1; predicted
- FCTD: listed by Pavlicev 2017
- GAL (Galanin peptides): listed by NicheNet v1; predicted
- GLS (Glutaminase kidney isoform, mitochondrial): listed by Pavlicev 2017
- GLS+SLC17A6: listed by OmniPath ligrecextra; PMID 24155668, 14612154
- GLS+SLC17A7: listed by OmniPath ligrecextra; PMID 24155668, 14612154
- GLS+SLC17A8: listed by OmniPath ligrecextra; PMID 24155668, 14612154
- GLS+SLC1A1: listed by OmniPath ligrecextra; PMID 24155668, 14612154
- GLS+SLC1A2: listed by OmniPath ligrecextra; PMID 24155668, 14612154
- GLS+SLC1A3: listed by OmniPath ligrecextra; PMID 24155668, 14612154
- GLS+SLC1A6: listed by OmniPath ligrecextra; PMID 24155668, 14612154
- GLS+SLC1A7: listed by OmniPath ligrecextra; PMID 24155668, 14612154
- GLS2 (Glutaminase liver isoform, mitochondrial): listed by Pavlicev 2017
- GLS2+SLC17A6: listed by OmniPath ligrecextra; PMID 24155668, 14612154
- GLS2+SLC17A7: listed by OmniPath ligrecextra; PMID 24155668, 14612154
- GLS2+SLC17A8: listed by OmniPath ligrecextra; PMID 24155668, 14612154
- GLS2+SLC1A1: listed by OmniPath ligrecextra; PMID 24155668, 14612154
- GLS2+SLC1A2: listed by OmniPath ligrecextra; PMID 24155668, 14612154
- GLS2+SLC1A3: listed by OmniPath ligrecextra; PMID 24155668, 14612154
- GLS2+SLC1A6: listed by OmniPath ligrecextra; PMID 24155668, 14612154
- GLS2+SLC1A7: listed by OmniPath ligrecextra; PMID 24155668, 14612154
- GLUD1 (Glutamate dehydrogenase 1, mitochondrial): listed by Pavlicev 2017
- GLUD2 (Glutamate dehydrogenase 2, mitochondrial): listed by Pavlicev 2017
- GNA15 (Guanine nucleotide-binding protein subunit alpha-15): listed by Cellinker (via LIANA)
- Glu (made or released through GLS+SLC17A6+SLC17A7+SLC17A8): listed by NeuronChatDB; Neurotransmitter
- Glutamate (made or released through SLC17A6+GLS): listed by CellPhoneDB v5; Signaling by Glutamate; ligand-receptor
- Glutamate (made or released through SLC17A6+GLS2): listed by CellPhoneDB v5; Signaling by Glutamate; ligand-receptor
- Glutamate (made or released through SLC17A7+GLS): listed by CellPhoneDB v5; Signaling by Glutamate; ligand-receptor
- Glutamate (made or released through SLC17A7+GLS2): listed by CellPhoneDB v5; Signaling by Glutamate; ligand-receptor
- Glutamate (made or released through SLC17A8+GLS): listed by CellPhoneDB v5; Signaling by Glutamate; ligand-receptor
- Glutamate (made or released through SLC17A8+GLS2): listed by CellPhoneDB v5; Signaling by Glutamate; ligand-receptor
- Glutamate (made or released through SLC1A1+GLS): listed by CellPhoneDB v5; Signaling by Glutamate; ligand-receptor
- Glutamate (made or released through SLC1A1+GLS2): listed by CellPhoneDB v5; Signaling by Glutamate; ligand-receptor
- Glutamate (made or released through SLC1A2+GLS): listed by CellPhoneDB v5; Signaling by Glutamate; ligand-receptor
- Glutamate (made or released through SLC1A2+GLS2): listed by CellPhoneDB v5; Signaling by Glutamate; ligand-receptor
- Glutamate (made or released through SLC1A3+GLS): listed by CellPhoneDB v5; Signaling by Glutamate; ligand-receptor
- Glutamate (made or released through SLC1A3+GLS2): listed by CellPhoneDB v5; Signaling by Glutamate; ligand-receptor
- Glutamate (made or released through SLC1A6+GLS): listed by CellPhoneDB v5; Signaling by Glutamate; ligand-receptor
- Glutamate (made or released through SLC1A6+GLS2): listed by CellPhoneDB v5; Signaling by Glutamate; ligand-receptor
- Glutamate (made or released through SLC1A7+GLS): listed by CellPhoneDB v5; Signaling by Glutamate; ligand-receptor
- Glutamate (made or released through SLC1A7+GLS2): listed by CellPhoneDB v5; Signaling by Glutamate; ligand-receptor
- INSL5 (Insulin-like peptide INSL5): listed by NicheNet v1; predicted
- L-2-Amino-4-methylenepentanedioic acid: listed by MetaLinksDB; metabolite binding; score 229
- L-Aspartic acid: listed by MetaLinksDB; metabolite activation; score 800
- L-trans-alpha-Amino-2-carboxycyclopropaneacetic acid: listed by MetaLinksDB; metabolite binding; score 865; score 959
- NPY (Pro-neuropeptide Y): listed by NicheNet v1; predicted
- PDYN (Proenkephalin-B): listed by NicheNet v1; predicted
- PENK (Proenkephalin-A): listed by NicheNet v1; predicted
- PF4 (Platelet factor 4): listed by NicheNet v1; predicted
- PMCH (Pro-MCH): listed by NicheNet v1; predicted
- PNOC (Prepronociceptin): listed by NicheNet v1; predicted
- POMC (Pro-opiomelanocortin): listed by NicheNet v1; predicted
- PPBP (Platelet basic protein): listed by NicheNet v1; predicted
- PPY (Pancreatic polypeptide prohormone): listed by NicheNet v1; predicted
- PYY (Peptide YY): listed by NicheNet v1; predicted
- RLN3 (Relaxin-3): listed by NicheNet v1; predicted
- SAA1 (Serum amyloid A-1 protein): listed by NicheNet v1; predicted
- SLC17A6+GLS: listed by CellChatDB v2; Glutamate signalling; non-protein signaling; PMID 24155668, 14612154
- SLC17A6+GLS2: listed by CellChatDB v2; Glutamate signalling; non-protein signaling; PMID 24155668, 14612154
- SLC17A7+GLS: listed by CellChatDB v2; Glutamate signalling; non-protein signaling; PMID 24155668, 14612154
- SLC17A7+GLS2: listed by CellChatDB v2; Glutamate signalling; non-protein signaling; PMID 24155668, 14612154
- SLC17A8+GLS: listed by CellChatDB v2; Glutamate signalling; non-protein signaling; PMID 24155668, 14612154
- SLC17A8+GLS2: listed by CellChatDB v2; Glutamate signalling; non-protein signaling; PMID 24155668, 14612154
- SLC1A1+GLS: listed by CellChatDB v2; Glutamate signalling; non-protein signaling; PMID 24155668, 14612154
- SLC1A1+GLS2: listed by CellChatDB v2; Glutamate signalling; non-protein signaling; PMID 24155668, 14612154
- SLC1A2+GLS: listed by CellChatDB v2; Glutamate signalling; non-protein signaling; PMID 24155668, 14612154
- SLC1A2+GLS2: listed by CellChatDB v2; Glutamate signalling; non-protein signaling; PMID 24155668, 14612154
- SLC1A3+GLS: listed by CellChatDB v2; Glutamate signalling; non-protein signaling; PMID 24155668, 14612154
- SLC1A3+GLS2: listed by CellChatDB v2; Glutamate signalling; non-protein signaling; PMID 24155668, 14612154
- SLC1A6+GLS: listed by CellChatDB v2; Glutamate signalling; non-protein signaling; PMID 24155668, 14612154
- SLC1A6+GLS2: listed by CellChatDB v2; Glutamate signalling; non-protein signaling; PMID 24155668, 14612154
- SLC1A7+GLS: listed by CellChatDB v2; Glutamate signalling; non-protein signaling; PMID 24155668, 14612154
- SLC1A7+GLS2: listed by CellChatDB v2; Glutamate signalling; non-protein signaling; PMID 24155668, 14612154
- SST (Somatostatin): listed by NicheNet v1; predicted